Curated chemical-gene interactions, Comparative Toxicogenomics Database
Organism: Oncorhynchus mykiss

The compound binds to protein:
- ER (PMID 16398133)
- ESR1 (PMID 11162928)

The compound results in increased activity of protein:
- ESR1 (PMID 11331656)

Compound: Estrone (MeSH D004970)
